Robenidine
Homo sapiens, Comparative Toxicogenomics Database, MeSH D012370

Robenidine results in decreased activity of protein:
- KCNH2 (PMID 28551711)
